Olivacine
KEGG compound C09230

## Properties
* Formula: C17H14N2
* Exact mass: 246.1157
* Mol weight: 246.31

## Classification
* Phytochemical compounds > Alkaloids > Alkaloids derived from tryptophan and anthranilic acid > Indole alkaloids

## Cross-references
* CAS: 484-49-1
* PubChem: 11421
* ChEBI: 7767
* KNApSAcK: C00001755
* NIKKAJI: J12.520B
